Organism: Mus musculus

Ligands in cell-cell communication lists:
L-Cysteine: listed by MEBOCOST; metabolite transporter; PMID 33000412

Receptor: Slc7a11
Protein name: Cystine/glutamate transporter